Curated chemical-gene interactions, Comparative Toxicogenomics Database
Organism: Homo sapiens

The compound results in increased methylation of intron:
- ABAT, ABCA3, ABCC12, ABCC3, ABCC4, ABCC5, ABCC8, ABCG1, ABL2, ABLIM2, ABTB3, ACTL6B, ACTN2, ACTR10, ACTR3C, ADA2, ADAM11, ADAM22, ADAM23, ADAM28, ADAMTS10, ADAMTS14, ADAMTS17, ADAMTS18, ADAMTSL3, ADAP1, ADARB1, ADCY1, ADCY3, ADCY5, ADCY7, ADCYAP1R1, ADGRB1, ADGRB2, ADGRD1, ADGRG2, ADRA1A, AEBP2, AFAP1L2, AFF3, AGBL4, AGK, AHDC1, AKAP14, AKR1C3, ALDH3B2, ALOXE3, AMOTL2, AMZ2, ANAPC2, ANK2, ANKFY1, ANKH, ANKLE2, ANKRD24, ANKRD31, ANKRD40, ANKRD42, ANKS6, ANO2, ANO3, ANTXR2, ANXA2, AP1M1, APBA1, APC, APCDD1L, APOBEC3B, APOD, APOO, AQP1, AR, ARC, ARHGAP19, ARHGAP26, ARHGAP42, ARHGAP44, ARHGDIB, ARHGEF10, ARHGEF3, ARHGEF4, ARID1B, ARID2, ARID3A, ARMCX5-GPRASP2, ARRB1, ARSB, ART5, ASAP2, ASB2, ASB7, ASGR2, ASIC2, ASMER1, ASTL, ASTN2, ATAD3C, ATCAY, ATF3, ATP10A, ATP10B, ATP11C, ATP13A2, ATP2B2, ATP2B3, ATP5PD, ATP6V0D2, ATP6V1B1, ATP7B, ATP8A2, ATP8B3, AVL9, B3GALT5, B3GAT1, B3GAT2, B4GALNT4, BBX, BCAS3, BCAS4, BCAT1, BCKDHB, BCL11B, BCL2L14, BCL9, BCYRN1, BDH1, BEND5, BFSP1, BGN, BICDL1, BICRAL, BMPR2, BORCS8-MEF2B, BRF1, BRI3, BRINP1, BRINP2, BRSK2, BTG4, BTK, BUD23, C13orf42, LRRC74A, PRMT2IP, C16orf46, C19orf18, C1GALT1C1, C1QTNF2, C22orf42, FAM194C (PMID 30157460)
- C5orf67, C6orf132, C8orf34, C9, CAB39L, CABP1, CACNA1D, CACNA1G, CACNA1H, CACNA1S, CACNA2D2, CACNA2D3, CACNG6, CADM2, CAMK1D, CAMK2A, CAMK2B, CAMTA1, CAP1, CAPZB, CARD11, CARM1, CASC9, CASP10, CASS4, CASZ1, CBFA2T3, CCDC149, CCDC158, CCDC167, CCDC17, CCDC18, CCDC30, CCDC33, CCDC57, CCDC68, CCDC73, CCDC88C, CCL25, CCNF, CCR8, CCT4, CD300A, CD300C, CD300H, CD6, CD81, CD82, CDC123, CDC27, CDC45, CDH3, CDH8, CDHR2, CDK15, CDON, CECR2, CELSR1, CELSR3, CENPP, CEP104, CEP85L, CERK, CFAP100, CFAP46, CFAP70, CFAP74, CGREF1, CHCHD6, CHD1L, CHD5, CHST11, CHST8, CIB4, CIT, CLEC4F, CLMN, CLN6, CLRN1-AS1, CLRN2, CMKLR2-AS, CMPK2, CNBD1, CNDP1, CNGA4, CNIH3, CNPY1, CNPY3-GNMT, CNTFR, COL11A2, COL18A1-AS2, COL22A1, COL8A2, COLGALT1, COLQ, COQ7, CORIN, CORO2A, CORO2B, CORO7, CPAP, CPNE2, CPT1A, CPZ, CRABP1, CRACR2A, CRMP1, CRTAC1, CRTAM, CRTC1, CSMD2, CSNK2A1, CTCFL, CTPS2, CUX2, CXCL12, CYFIP1, CYP7B1, CYRIA, CYTH4, DAAM2, DAB2IP, DAO, DAOA-AS1, DAPK2, DAW1, DBP, DBT, DCAF4, DCDC2, DCHS2, DCLK2, DDX20, DDX41, DEPDC5, DEPTOR, DGKG, DGKI, DHFR, DHRS12, DHX35, DHX37, DHX8, DIAPH2, DICER1-AS1, DIDO1, DIP2C, DIRC3, DISC1FP1, DISP3 (PMID 30157460)
- DLG2, DLGAP1, DLGAP5, DMBT1, DNAH1, DNAH14, DNAH2, DNAI2, DNAI7, DNAJA1, DNAJB13, DNAJB6, DNAJC7, DNM1P46, DNM3, DOC2B, DOCK10, DPP9, DPT, DPYSL2, DPYSL3, DRAXIN, DRC9, DSC3, DSCAM, DSCAML1, DTD2, DUSP4, DYM, DYSF, DZANK1, DZIP1L, EBF3, EEF1A2, EFR3B, EGFL7, EHHADH-AS1, EIF1B-AS1, EIF2AK2, EIF2B3, EIPR1, ELAVL2, ELFN1, ELL, ELOVL2-AS1, ENG, ENPEP, ENTREP1, EP400, EPB41L1, EPB41L4B, EPG5, EPHA8, EPHB2, EPN2, EPS8L3, ERC2, ESYT1, ETFA, EVA1C, EYA1, EZH2, F7, F8, FABP6, FAH, FAM107B, FAM117A, FAM120A2P, FAM161B, FAM169BP, FAM178B, FAM20A, FAM20C, FAM222A, FAM3B, FAM3D, FAM53B, FAM9A, FBLN2, FBLN5, FBN3, FBP1, FBXO6, FBXW10, FCGRT, FCHO1, FERMT1, FGD5, FGF1, FGF14, FGGY, FHAD1, FILIP1L, FLI1, FLT1, FLT3, FLVCR2, FMN1, FMNL2, FMNL3, FNDC1, FNDC3B, FNDC5, FOXN3, FOXO3, FOXP2, FRG1-DT, FRMPD3, FSTL4, FTX, GABBR2, GABRA3, GABRD, GAGE2E, GAK, GALNS, GALNTL6, GANAB, GAREM1, GAS7, GATAD2A, GBA3, GCGR, GCNT7, GDA, GDF3, GFOD3P, GFRA2, GGT5, GJB1, GLIS1, GLIS2, GLOD4, GLT1D1, GLYATL1, GMDS-DT, GNG12, GNG12-AS1, GNG4, GOLGA8DP, GPAT4, GPATCH2, GPC3, GPD1, GPHN, GPLD1, GPM6B, GPR137B, GPR157 (PMID 30157460)
- GPRIN2, GPSM1, GRAMD1B, GRAP2, GREB1, GRID2IP, GRIK1, GRIN2A, GRIN2B, GRK5, GRM4, GRM5, GSDMA, GSG1L, GTF2A1L, GUCY1A2, GUCY2D, GUSBP1, H6PD, HAGLR, HAUS8, HECTD2-AS1, HELZ, HIGD2B, HIP1, HIVEP3, HMCN1, HMCN2, HMX1, HOOK2, HORMAD2-AS1, HPCAL1, HPN-AS1, HPSE2, HS6ST1, HSD17B14, HSD17B6, HSD3B7, HTRA3, IFNGR2, IFT140, IGF2-AS, IGF2BP3, IGFBP2, IGSF11, IGSF9B, IL10RA, IL12A-AS1, IL17RD, IL18R1, IL1RAP, IL1RAPL1, IL4I1, IL4R, IL6R, INPP4A, INPP5D, INSYN2B, INTS9, IQCJ, IQGAP3, IQSEC1, IRF2, ISLR2, ISM1, ISM2, ISOC2, ITGA2B, ITGA5, ITGA6, ITGA9, ITGAD, ITSN1, IVD, JAKMIP1, JAM3, JHY, JMJD7-PLA2G4B, JPH2, KALRN, KANK1, KAT2B, KCNAB2, KCNC2, KCND3, KCNG1, KCNH2, KCNH4, KCNH8, KCNIP1, KCNIP3, KCNIP4, KCNJ5-AS1, KCNK15-AS1, KCNQ1-AS1, KCNQ3, KCNT1, KCTD1, KCTD3, KDM4B, KDM5A, KDM7A, KHDC1, KHSRP, KIAA0930, KIAA1217, KIAA1549L, KIAA1671, KIAA2012, KIF19, KIF1A, KIF25, KIF26B-AS1, KIRREL3, KLF13, KLF16, KLHL26, KLHL29, KNDC1, L2HGDH, L3MBTL4, LAMA3, LARP4B, LCORL, LDB3, LDLRAD4, LEF1, LETM1, LGR6, LHFPL3, LHFPL6, LHPP, LHX1-DT, LHX4, LHX6, LILRB1, LIMA1, LIMS2, LIN28B, LIN52, LINC00051, LINC00189, LINC00229, LINC00269, LINC00299, LINC00423, LINC00469, LINC00486, LINC00578, LINC00624 (PMID 30157460)
- LINC00824, LINC00836, LINC00934, LINC00955, LINC00963, LINC01016, LINC01104, LINC01119, LINC01121, LINC01141, LINC01162, LINC01163, LINC01187, LINC01234, LINC01235, LINC01237, LINC01238, LINC01276, LINC01340, LINC01455, LINC01515, LINC01550, LINC01605, LINC01622, LINC01697, LINC01707, LINC01716, LINC01781, LINC01840, LINC02008, LINC02099, LINC02102, LINC02167, LINC02177, LINC02188, LINC02210-CRHR1, LINC02241, LINC02351, LINC02365, LINC02402, LINC02516, LINC02529, LINC02575, LINC02613, LINC02614, LINC02652, LINC02653, LINGO1, LIPC-AS1, LMAN2L, LMLN, LMOD1, LNCOG, LONRF2, LOXL2, LRBA, LRIG1, LRMDA, LRP5L, LRRC42, LRRC4B, LRRC52-AS1, LRRC8C, LRRC8D, LRRFIP1, LRRK2, LRRN3, LRRTM3, LSAMP, LSM12, LTBP2, LY6E-DT, LY6G6E, LYPD2, LYPD5, LYRM4-AS1, MAGED1, MAGI2, MAN1C1, MANBA, MAP3K14, MAP3K15, MAP3K7CL, MAPK3, MAPKBP1, MASP2, MAST4, MATN2, MB, MBP, MCC, MCF2L, MCU, MDFI, ME3, MECOM, MECP2, MED27, MEG3, MEGF11, MEGF6, MEIOSIN, MEOX1, METTL8, MFAP2, MFGE8, MGAM, MGAM2, MIER2, MIGA1, MINDY4, MIR3667HG, MIR548H3, MIR548H4, MIR646HG, MITF, MKLN1, MKRN2, MMD2, MME, MORN1, MPPED1, MPRIP, MRAP2, MROH5, MROH7, MRTFB, MS4A15, MS4A4E, MSN, MTA3, MTFR1, MUC2, MUC5B, MYHAS, MYLK3, MYO18A, MYO1C, MYO3A, MYO9B, MYRF, MYT1, NAALADL2-AS2, NALCN-AS1, NANOGNB, NANP, NARF, NAV3, NBPF19, NCALD (PMID 30157460)
- NCBP1, NCF4, NCK2, NCKAP5, NDST3, NDUFA10, NEDD9, NELL2, NEURL1B, NFASC, NFATC1, NFATC2, NFIA-AS2, NFRKB, NHEG1, NHS, NHSL2, NIBAN1, NINJ1, NINL, NKAIN4, NKD1, NLRC4, NLRP1, NLRP12, NLRP2, NLRP3, NLRP7, NMNAT2, NMT1, NOC2L, NOD2, NPEPPS, NPM2, NR2F1-AS1, NR2F6, NR5A1, NREP-AS1, NRG1, NRG1-IT1, NRG2, NRP2, NSG1, NSMCE1, NSUN3, NTAN1, NTF3, NTN5, NUCKS1, NUDT3, NUFIP1, NUFIP2, NUGGC, NUP85, NUP98, NUTM2G, NWD1, OLFM2, OLFML2B, OPHN1, ORC1, OSBPL1A, OSGIN1, OTOA, OTOF, OTUB2, OTUD7A, OXR1, P2RY6, P4HA1, PACRG, PAK4, PALD1, PALM, PALM2AKAP2, PAN3, PAPLN, PARD3B, PARP14, PARVG, PCCA, PCDH9, PCGF3, PCMT1, PCNX2, PCSK5, PCSK6, PDCD6, PDE2A, PDE4A, PDE4B, PDE6A, PDE7B, PDE8B, PDE9A, PDLIM2, PDZD2, PDZD7, PELI1, PEMT, PER2, PFKL, PGLYRP2, PHC3, PHF20, PIK3CD, PIK3R5, PIR, PITPNC1, PITPNM3, PKNOX2, PLA2G4C, PLA2G5, PLB1, PLCB1, PLCG2, PLEKHG1, PLEKHG5, PLEKHH2, PLG, PLOD1, PLPPR2, PLS3, PLVAP, PLXNA2, PLXND1, PM20D1, PODXL, POLR3E, POLR3G, POM121L1P, POP1, POU6F2, PPM1B, PPP1R14C, PPP1R26-AS1, PPP1R9A, PPP2R2B, PPP2R2C, PPP2R3A, PPP5D1P, PPP6C, PPT1, PRDM15, PRDM6, PRG3, PRKAG2, PRKAR1B, PRKCE, PRKCQ (PMID 30157460)
- PRKD1, PRKN, PROSER2-AS1, PRPS2, PRRX2, PSCA, PSD2, PSMA8, PTGER3, PTGS1, PTK2B, PTPRD, PTPRF, PUS1, NECTIN1, PVT1, PXDNL, PYY, RAB35, RAB36, RAB37, RAB3D, RAB40B, RAB8A, RABEP1, RAD51B, RADIL, RALGAPA2, RALY, RAMP1, RANBP17, RAP2C-AS1, RAPGEF5, RASA3, RASAL1, RASGEF1A, RASGRF2, RASSF4, RBFA, RBFOX3, RBM10, RBM47, RCAN2, RCC1, RCL1, RD3, REEP1, RELN, RENBP, RET, RFTN1, RFWD3, RFX8, RGS6, RHBDL2, RHCG, RHEB, RIMS3, RNF123, RNF19A, RNF213, RNF24, RNF43, RNF6, RNFT2, RNU5F-1, ROR2, RORB, RPL34-DT, RPS19, RRP7A, RSPH14, RSPO1, RTF1, RTN4RL1, RUNDC3A, RUNX1, RUNX3, RYR1, RYR2, RYR3, S100A2, SAMD5, SAMD8, SAP30BP, SARDH, SCHIP1, SCML4, SCN11A, SCP2, SCUBE1, SDHA, SDK2, SDR9C7, SEMA3E, SEMA3F, SEMA4D, SEMA5A, SEMA5B, SEMA6A-AS1, SEMA6D, SENP5, SEPTIN8, SESTD1, SGK1, SGTA, SH3BP1, SH3BP4, SH3RF1, SH3TC1, SHANK1, SHANK3, SHISAL2B, SHROOM2, SIK3, SIM2, SLC12A3, SLC14A1, SLC14A2, SLC15A1, SLC16A2, SLC16A6, SLC1A1, SLC20A2, SLC22A23, SLC25A37, SLC25A48, SLC29A3, SLC2A14, SLC2A3, SLC2A7, SLC35F3, SLC37A1, SLC4A1, SLC5A10, SLC5A4, SLC6A1, SLC6A11, SLC6A17, SLC6A3, SLC7A1, SLC7A6, SLC7A7, SLC7A9, SLC9A1, SLC9A2, SLC9A3, SLC9B1, SLC9B2, SLCO5A1 (PMID 30157460)
- SLIT3, SLTM, SLX4IP, SLX9, SMAD3, SMAD7, SMARCA2, SMARCA4, SMARCD3, SMASR, SMIM11, SMOC2, SMURF1, SNCAIP, SND1, SNTG2, SNX24, SNX29, SNX31, SOBP, SORBS2, SOS1, SOX5, SP2-AS1, SPAG16, SPEG, SPHKAP, SPIDR, SPIN1, SPINT2, SPOCK1, SPPL2A, SPPL3, SPSB1, SRC, SRCAP, SSPOP, SSR2, ST3GAL4, ST8SIA1, STAG2, STARD3NL, STARD8, STAT3, STK10, STK17B, STK32B, STK39, STOX1, STOX2, STPG4, STRA8, STX19, SULF2, SULT1A1, SUZ12P1, SYCP1, SYN2, SYNDIG1, SYNE1, SYT12, SYT6, SYTL3, TACC2, TAFA5, TANC2, TANGO6, TBC1D14, TBC1D15, TBC1D5, TBCD, TBX20, TCEA1, TCERG1L, TDRD10, TDRD9, TEAD4, TENM4, TERT, TEX2, TFDP1, TFEB, TGFBR2, TGFBRAP1, TGM1, TGM2, TGM4, THAP10, THSD4, THSD7A, TIAM1, TIMP2, TIMP3, TIRAP, TLE3, TLN2, TLR5, TM4SF5, TMCC2, TMED10, TMEM161A, TMEM181, TMEM184B, TMEM233, TMEM238L, TMEM255B, TMEM35A, TMEM51-AS1, TMEM71, TMEM91, TMPRSS11E, TNFRSF19, TNFSF11, TNIK, TNR, TOP6BL, TPH2, TPK1, TRABD2B, TRANK1, TRAP1, TRAPPC12, TRARG1, TRERF1, TRIM29, TRIM44, TRIM62, TRMT2B, TRPM1, TRPM4, TRPV1, TRPV3, TSC22D1, TSPAN8, TSPAN9, TSPEAR, TTC23, TTC38, TTC6, TTLL5, TTLL8, TTYH2, TVP23C, TXNRD2, UBE2Q2P1, UBE2QL1, UBE3D, UBTD1, UBXN2A, UCK2 (PMID 30157460)
- UGT2A2, UHRF1, UIMC1, UMODL1, UNC5A, UNC79, UNC93A, UNKL, UROC1, USH1C, USH2A, USP15, USP2-AS1, USP45, UVSSA, VAT1L, VIPR2, VIRMA, VLDLR-AS1, VPS13D, VSIR, VSNL1, WBP11, GALNT17, WDFY3, WDR24, WDR38, WNK2, WNT7B, WWOX, XPR1, YIPF2, YPEL1, ZBTB46, ZBTB5, ZBTB7A, ZC2HC1B, ZDHHC8BP, ZDHHC9, ZFP64, ZFYVE21, ZFYVE28, ZMAT4, ZMIZ1, ZMIZ1-AS1, ZMYM4, ZNF143, ZNF257, ZNF32-AS3, ZNF341, ZNF365, ZNF407, ZNF423, ZNF433-AS1, ZNF519, ZNF532, ZNF564, ZNF626, ZNF652, ZNF680, ZNF708, ZNF737, ZNF775, ZNF814, ZNF815P, ZNF879, ZNF890P, ZNF90, ZNRF3, ZSCAN2, ZSCAN5A, ZYG11B, ZZEF1, ZZZ3 (PMID 30157460)

The compound results in decreased methylation of intron:
- A2ML1, ABCB4, ABI1, ABLIM3, ACACA, ACER1, ACOX1, ACOX3, ACOXL-AS1, ACSBG2, ACSL4, ADAM10, ADAMTS13, ADAMTS19, ADAMTS20, ADAMTSL1, ADGRA2, AFAP1-AS1, AFF2, AFG3L1P, AGAP1, AGO2, AHI1, AIPL1, AKR1D1, AKT1, ALDH1L1, ALDH1L2, ALG13, ALK, ALPL, ALX4, AMDHD2, ANKFN1, ANKHD1, ANKRD26, ANKZF1, ANP32E, ANXA4, AOPEP, AP2A1, APBB2, ARHGAP27, ARHGAP31, ARHGAP35, ARHGEF37, ARHGEF6, ARL14EPL, ARL15, ARRB2, ARSG, ASB4, ASF1B, ASH1L, ASPSCR1, ASXL2, ATOH8, ATP5PO, ATP6V0A4, ATP6V0D1, ATRNL1, AUNIP, AVIL, B4GALT2, BCAP31, BCAR1, BCL7A, BEGAIN, BLACAT1, BRINP3, C19orf44, C2, C3P1, CA5A, CAB39, CACNA2D4, CACUL1, CAMK4, CAPG, CAPN2, CARS1, CARS2, CAVIN1, CBFA2T2, CBLC, CCBE1, CCDC178, CCDC85A, CCDC92, CDC73, CDH18, CDH20, CDK8, CELF5, CEMIP, CEP131, CERS4, CERS5, CFAP99, CHIC1, CHMP1A, CHRNB3, CIMIP2C, CLCNKB, CLTRN, CNOT6, CNR2, CNTLN, CNTN5, COL18A1, COL20A1, COL4A2, COL4A3, COL4A6, COL9A3, COMT, COPG1, CPNE5, CREB3L3, CRTC3, CRTC3-AS1, CRYL1, CSF2RB, CSMD3, CSNK1G2, CSPP1, CTBP2, CTDSP2, CTDSPL2, CTF1, CTIF, CTNNAL1, CTNS, CUX1, DAB1, DCAKD, DCPS, DCTN4, DDI2, DDX11, DELEC1, DENND2B, DGCR2, DGKZ, DHX30, DIAPH2, DIRAS1, DIRC3, DLG5, DLGAP1 (PMID 30157460)
- DLGAP1-AS4, DNAAF9, DNAH10, DNAH9, DNAJC5, DOCK4, DOCK8, DOCK9, DONSON, DOP1B, DPH6, DPP6, DPP8, DPY19L3, DRC11, DTNA, DYNC1H1, DYNC2H1, DYNC2I2, EDEM2, EDIL3, EEF2K, EFHD1, EFNA2, EHMT1, ELF4, ELF5, EML4, ENPP2, ENPP7, EPHA10, ERC1, ERCC5, ERG, ERV3-1-ZNF117, ESPN, ESRRG, EXD3, EXOG, FAAP20, FAM171A1, FAM222A-AS1, FAM47E, FAM78A, SACK1B, SACK1F, FAM86EP, FARP1, FBLN1, FBN1, FBP2, FBXO31, FBXW8, FERMT3, FFAR4, FILIP1, FLCN, FMN2, FNTB, FOLH1B, FOXN4, FOXO6, FREM1, FRMD8, FRMPD1, FSD2, FSTL5, FTO, FUT5, GAB3, GABRR1, GALNT2, GAPVD1, GBE1, GCM1, GDPD5, GGT2P, GLT8D2, GMEB1, GNA14-AS1, GNAO1, GNG2, GNG7, GNPAT, GOLGA3, GON4L, GPC5, GPR108, GRB2, GRIK5, GRIP2, GRK1, GSDMD, GUCY2C, GYG2, HACL2, HAUS7, HDAC4, HDAC9, HECW1, HEXIM2, HGF, HIPK2, HLCS, HM13, HMOX2, HPD, HS3ST3B1, HSPA12A, IFI30, IGDCC4, IGFN1, IGSF21, IKBKB, IMMP2L, INTS7, INTS8, IQCE, ITGA11, ITGA3, ITGAE, ITPR2, JAKMIP3, JDP2, KANK4, KCNK4, KCTD5, KIAA0825, KIF4A, KIF6, KPNA5, KSR1, KSR2, L3MBTL2, LANCL1-AS1, LCMT1-AS1, LCOR, LENG8, LFNG, LGI2, LHFPL7, LIFR-AS1, LINC00448, LINC00592, LINC00670, LINC01100, LINC01322, LINC01331, LINC01361, LINC01411 (PMID 30157460)
- LINC01505, LINC01512, LINC01514, LINC01790, LINC01841, LINC01842, LINC02091, LINC02103, LINC02133, LINC02202, LINC02245, LINC02288, LINC02387, LINC02492, LINC02511, LINC02538, LINC-PINT, LINGO2, LMF1, LMNA, LONP1, LPCAT1, LRGUK, LRP5, LRP8, LRRC32, LRRC7, LRRCC1, LRRK1, LSM14A, LSMEM1, LSS, LY86, LY96, LYPD6, MAGEC3, MALRD1, MAMDC4, MAMLD1, MAN1A2, MAP3K20, MAP6D1, MAPKAP1, MAPKAPK5, MARCHF1, MATCAP1, MATN3, MCHR2-AS1, MCOLN2, MDN1, MED13, MED13L, MEIS3, MFN2, MGAT4A, MGMT, MICU1, MIPEP, MIR100HG, MIR1-1HG, MIR3663HG, MIR9-3HG, MIR99AHG, MN1, MOB2, MPND, MRC2, MRLN, MRM3, MROH8, MSC-AS1, MSH4, MSX2, MTHFD1L, MYCN, MYL2, MYL5, MYLK4, MYO16, MYO7B, MYO9A, MYRFL, N4BP2L2, NADSYN1, NALF1-IT1, NBDY, NBEAL2, NCAM1, NCBP3, NCOA1, NCOR1P1, NDUFA8, NDUFC2, NEDD4L, NELFA, NENF, NEURL3, NFIC, NFKBIB, NHERF1, NIM1K, NKAIN2, NLGN1, NOL10, NOL4L, NOL9, NOTCH3, NOX4, NR2C1, NR5A2, NT5C1A, NTHL1, NTN1, NUP62, NXNL2, ODAD1, OGFOD3, OIP5, OSBP2, OSCP1, OSTF1, OTOP2, OXSR1, P3H3, PAPPA, PARN, PARP11, PASD1, PATJ, PAX2, PCDH15, PCLO, PCOLCE, PDE4C, PDE7A, PDXDC1, PECR, PELATON, PEX14, PHF21B, PHF8, PHLPP1, PID1, PIK3C3, PIP4K2A, PITX1-AS1, PKD1L1, PKDCC, PKIG, PLAG1 (PMID 30157460)
- PLCH2, PLEKHA5, PLXNB2, POLD1, PPME1, PPP2R5E, PPP4R2, PPP6R1, PREX1, PRKCA, PRKCZ, PRKDC, PRKG1, PROCA1, PRORP, PRR5L, PSPC1, PSTPIP2, PTDSS2, PTPN11, PTPN7, PTPRJ, PTPRM, PUDP, QTGAL, R3HCC1L, RAB5B, RAB6A, RAD51, RAF1, RALGDS, RAP1GAP2, RAPGEF1, RAPGEF4, RAPGEF6, RARB, RASGRF1, RASSF2, RB1, RBM19, RCN3, RDH13, RECQL5, RGL1, RGPD1, RGS7, RHBDF2, RHBDL3, RIGI, RIMKLB, RIMS2, RIN2, RNF212B, RNF220, RNF32-DT, RNGTT, ROBO1, RORB-AS1, ROS1, RPL39L, RPTOR, RRP1B, RTEL1, RTKN2, SAFB, SAGE1, SAMD3, SAMM50, SART1, SBNO1, SCNN1D, SELPLG, SEPTIN9, SFMBT1, SFMBT2, SH3BP5, SHB, SHQ1, SIDT1, SLAIN2, SLBP, SLC22A11, SLC25A12, SLC25A20, SLC27A2, SLC36A2, SLC38A8, SLC39A11, SLC39A14, SLC51A, SLC8A1, SLIT2, SMAD6, SMPD3, SMTNL2, SNPH, SNX25, MTCL1, SORL1, SOX2-OT, SPATA13, SPATA21, SPI1, SPIDR, SPIRE2, SPON1, SPTBN2, SPTLC2, SPTLC3, SRGAP3, SRL, SSBP3, STAP1, STARD13, STK3, STK32C, STK36, STRBP, STXBP1, SUGP1, SYMPK, SYNE2, TAB3, TADA1, TAF15, TAOK1, TASL, TBC1D3G, TBC1D3P5, TBL1XR1, TCF25, TCF4, TCF7, TDRD3, TEX26-AS1, TEX29, TFDP2, TGFA, THEMIS2, TKT, TMC1, TMC4, TMEM163, TMEM178B, TMEM201, TMEM225B, TMEM250, TMEM270, TMEM45B, TMEM92 (PMID 30157460)
- TMIE, TMOD1, TOGARAM2, TOMM20, TOPAZ1, TPTE2P5, TRAPPC6A, TRDMT1, TRDN, TRHDE, TRIM71, TRIM8, TRIP12, TRNP1, TSGA10, TSHZ2, TSPAN10, TSPAN18, TSSC4, TTC28, TTC4, TTYH1, UBE2D2, UBE2L3, UBE3A, UBE4B, UBR1, UPF2, USP13, USP20, UTP6, VAC14, VGLL4, VPS13B, VPS45, VPS4A, VPS52, VWA2, VWF, WDR25, WDR62, WDR70, WT1, XKR7, XYLB, YEATS2, YES1, ZBBX, ZBED3-AS1, ZBTB32, ZC3H12C, ZFP41, ZFYVE1, ZMAT3, ZMAT5, ZNF234, ZNF316, ZNF417, ZNF48, ZNF554, ZNF600, ZNF605, ZNF609, ZNF674, ZNF695, ZNF787, ZNF808 (PMID 30157460)

The compound affects the methylation of intron:
- ABCC1, ABR, ACOT11, ADAMTS2, ADARB2, ADCY2, ADGRV1, AGFG2, AHNAK, AKNA, ANK1, ANO1, ARHGAP39, ATP11A, ATP7A, AUTS2, B4GALNT3, B4GALT1, BACE2, BIN3, CACNA1C, CACNA1I, CACNG2, CALN1, CASK, CCDC146, CCDC63, CCNY, CCSER1, CD8B, CDC42BPB, CDH23, CDH4, CDK14, CELF4, CES5A, CHN2, CLK3, CLPTM1, CMIP, CNTN1, CNTN4, COL13A1, COL23A1, COL4A5, COL5A1, CPAMD8, CRB1, CREB5, CSMD1, CYFIP2, DACT2, DLGAP2, DLGAP4, DNAH1, DNAH8, DPF1, DPF3, DUSP22, EFCAB6, ELFN2, EMILIN2, EPCAM-DT, EPS15L1, ESR1, ETV6, FAM120C, FAM13A, FANCC, FBLN7, FBXL7, FGF12, FHIT, FHOD3, FRMD4A, GLI2, GMDS, GPT2, GRID1, GRIK4, GTF2IRD1, HCN4, HYDIN, INPP5A, INSR, ITPK1, JARID2, JPH3, KAZN, KCNAB1, KCNK2, KCNMA1, KCNN3, KCNQ1, KDM4A, KIF26A, KIF26B, LARGE1, LINC00578, LINC00693, LINC01115, LINC01134, LINC01169, LINC01317, LINC02227, LMX1B, MACROD1, MAD1L1, MAML3, MAP4K3, MEF2C-AS1, MIR1268A, MLLT3, MRTFA, MSRA, MYOM2, NALF1, NCOR2, NEGR1, NETO1, NFAM1, NFIX, NTNG2, NTSR1, NXN, OBSCN, PAX7, PC, PDE1C, PEPD, PFKFB3, PHACTR1, PKD1L2, PKP1, PLD5, PRDM16, PRR12, PRR5, PTCHD1-AS, PTPRN2, QRICH2, RAB11FIP4, RASEF, RBPMS2, RFX2, RGS12, ROBO2, RORA, RPS6KA2, SCARA5 (PMID 30157460)
- SDK1, SEC24A, SGCZ, SH3PXD2A, SH3RF3, SHANK2, SHISAL1, SIPA1L3, SLC23A1, SORCS2, SSBP2, ST8SIA2, SYN3, TBC1D22A, TJP1, TMC3-AS1, TMEM132D, TMEM266, TMTC2, TNRC18, TNRC6A, TNS1, TOX3, TRAPPC9, TRIO, TSNARE1, TTLL6, ULK4, UNC13A, VAV2, XPNPEP2, ZNF664-RFLNA (PMID 30157460)

The compound results in increased methylation of exon:
- ACLY, ADAMTS14, ADGRV1, CRYBG2, ALDH1A3, AMER1, AMER3, ANXA8L1, APMAP, ARHGEF11, ARSH, ATXN7L2, B3GALT5, BAG6, BOC, BRINP2, BSN, CACNA1C, CAMKV, CAPN8, CAPN9, CC2D1B, CCDC42, CELA2A, CES5A, CFAP52, CFAP61, CIB2, CLSTN2, CNNM3, CNOT3, COG8, COL8A2, COL9A2, COL9A3, COLQ, CRIM1, CSF2RB, DACT2, DBN1, DET1, DSCAML1, E2F4, EDAR, EHBP1L1, ELOF1, EPHA1, FGD5, FLNA, FSTL4, GABRA3, GAP43, GAS7, GATA2, GGTLC1, GJB4, GPA33, GPR32, HEATR5B, HOXC12, IGSF11, IL17REL, IQSEC3, ITPKB, JHY, JUP, KCNA2, KIAA0319, KIF19, KLHL29, KMT2A, KMT2B, KRT23, KRT5, MAN2A2, MAP4K2, MARCHF10, MARCO, MBNL1, MEGF8, METTL21C, MOV10, MPPED1, MYBPHL, MYO1G, MYO5C, MYO7B, NALF2, NLRP8, NLRP9, NPHP4, NRAP, NUDT1, NUP210, NXPH3, OBSCN, OTOF, P2RX3, PCDH9, PCED1A, PDE9A, PDLIM3, PELO, PIK3CD, PLCD3, PLCG2, PLEKHH3, POLD2, PRDM16, PRRC2A, PTK2B, RAD54L, RAP1GAP2, RREB1, RSPH1, RYR1, SCUBE1, SERPINA10, SERPINC1, SGSM2, SHKBP1, SIGLEC10, SIGLEC14, SLC6A17, SLITRK5, SMPDL3B, SORCS2, SPATA31A3, SPI1, SYNDIG1, SYNE4, TES, TFAP2C, TIMD4, TMEM119, TMIGD2, TMPRSS13, TNN, TRH, TTBK1, TTBK2, TTC34, VPS13C, VWA5B1, WDFY1, WDTC1, WWP2, ZBED4, ZFHX2, ZMYND15 (PMID 30157460)
- ZNF485, ZNF831, ZSCAN32 (PMID 30157460)

The compound results in decreased methylation of exon:
- ACAD9, AIRE, ATP1A2, AXL, BLK, CATSPERG, CCDC70, CDR2L, CDX2, CEBPE, CES3, CFAP221, CKAP2, COL17A1, CPA2, CPNE5, CPT1C, CYP27B1, DAG1, DCAF11, DNAH1, DOC2A, DOCK5, EPPK1, RIPOR1, SACK1F, FAT2, FBXO17, FIBP, GATD1, GFAP, GOLGA6A, GPANK1, HERC3, HUWE1, IGSF9, INPP5D, INSR, IRF9, JAK3, KANK1, KRT33A, KSR1, LAMC3, LRRC25, MAZ, MDN1, MST1R, MUC19, MYH7, NAV2, NCAM1, NDUFV1, NMT1, NYNRIN, OLFML2B, OTOGL, PDZRN3, PHLDB1, PHLDB3, PIEZO2, POLR1A, POPDC2, PREX1, PRX, PTPRH, R3HDM2, RANBP3, RAP1GAP, RBM20, RHO, RNF43, SCNN1B, SEC16A, SETBP1, SGF29, SH2D7, SH3D19, SHC1, SIRPB1, SLC6A12, STAB1, TAPBP, TCHH, TGIF2LX, TJAP1, TIPE3, TPCN1, TRIM66, UBAP2L, UNC13D, URB1, USP11, ZBTB18, ZBTB38, ZBTB44, ZER1, ZNF674, ZNF862 (PMID 30157460)

The compound results in increased methylation of promoter:
- ARAP1-AS2, ARID3C, ASB2, BLTP3A, BTBD3, C12orf57, C1QTNF4, C5AR1, CACHD1, CCP110, CDH23, CFAP74, CIMAP1D, CLDN4, COL18A1, CSF2RB, CYRIB, DAG1, DRC11, DUSP5, DYDC2, EMC10, ENTPD3, F7, FAM218A, FBLN2, FDX2, FGD4, GALNT8, GANAB, GJB2, GK, IER3IP1, IL12RB1, IPO7, IPPK, IRF3, KCNAB2, LINC00304, LINC00518, LINC01300, LINC01305, LINC01754, LINC01806, LINC01927, LINC02092, LINGO1, LSP1, LUNAR1, LZTS1-AS1, MIR138-1, MIR3158-1, MIR4506, MIR4749, MIR5189, MIR659, MUC12, NDRG4, NKX2-2, NOS3, OR6C65, OR8B8, OSR1, PHACTR4, PLPP2, PLUT, POTEG, PPCS, PRND, RBM4, SACM1L, SCMH1, SERPINE2, SIRPB2, SNORD102, SOST, SPATA25, SPEG, SSR2, TBC1D3E, TFR2, THNSL2, TNNC2, TRIM51HP, TUSC3, TXNRD2, UBXN6, UROC1, VAT1L, WDR82, WNT10A, ZNF620, ZNF629, ZNF875 (PMID 30157460)

The compound results in increased methylation of polyA tail:
- ATP11AUN, ATP2A3, BCL7C, CLMB, FAM194C, CLEC11A, DLK1, ERI3, EVL, GABPB2, GAL3ST2, GATA2, GNA15, GPR156, GSC, H2AX, HMX1, ICAM2, IDH3G, ISM1-AS1, ITIH5, ITPKA, KCNJ12, KLHL5, KRT3, LGALS17A, LILRA5, LINC00111, LINC00339, LINC00479, LINC00663, LINC01166, LINC03042, LONP2, LPAR5, MBD3, MINDY4, MIR1227, MIR3619, MIR4297, MIR7-3HG, MROH6, MXRA7, NDUFA1, NEAT1, NEK5, NKRF, NRP2, NYX, PIEZO1, PLEKHS1, PNMA6F, POLR2F, REXO1, S1PR2, SCN4B, SCUBE1, SDK1, SLC13A2, SLC27A2, SLC2A14, STK32C, TCEAL9, TDRKH-AS1, TFF3, TOR2A, TPO, TPSAB1, TRPT1, TSHZ3, TST, TTC24, USP36, ZNF141 (PMID 30157460)

The compound results in decreased methylation of promoter:
- ARHGAP27, C3orf80, CBR3, CCKBR, CIROZ, CRABP1, CTRB1, DYNLL2, ETS2, EZHIP, GJD3, GUSBP4, HELZ2, HUNK, IFNGR2, IGSF9, IPO4, IRGC, JUND, LINC00842, LINC01341, LINC01703, LINC01772, MIR3944, MIR4758, MIR9-2HG, MIR99B, MRPL28, MT3, MYD88, NOX5, NTRK2, NUP210L, PHAF1, PKD1P6-NPIPP1, PRKCH, PTPRE, QARS1, RAB39B, RIC8B, RIMKLB, RPL13A, RPL26L1, SLURP2, SNAR-D, STPG3, TBC1D3JP, TEX264, TMEM210, WNK3, ZNF702P, ZNF750, ZNF83, ZNRF3, ZSCAN1 (PMID 30157460)

The compound results in decreased methylation of polyA tail:
- ACOT1, ANO7, BLOC1S6, C11orf98, RHEX, CCAT2, EDF1, ENDOV, SACK1G, GABRA1, GLI2, H4C3, HNRNPM, HSH2D, LBHD2, LINC01456, LINC01486, LINC02037, LINC02237, LINP1, MIR1268A, MIR300, MIR6887, MLH1, MS4A4E, MYL9, NAPRT, PACRG-AS1, PAF1, PANO1, PFKFB4, PPHLN1, PYGB, RAD9A, RGL3, RGS9, RPP25L, SDHAF1, SLC67A1, SNORD167, TALDO1, THSD4, TMEM221, TUBGCP3, WDR27, ZDHHC19, ZNF517 (PMID 30157460)

The compound results in increased methylation of 3' UTR:
- C20orf203, CAMKK1, CD300C, CRTC1, CRX, CTIF, CYP27C1, DEF8, DENND1A, DLL4, ENGASE, ERG, GFRA2, IL2RB, LIPG, LRRC3, METTL16, NAP1L4, NATD1, NR2E3, OTUD7B, PAK6, PLA2G2F, PLEKHG4B, PRDM11, PRELP, PSMD3, RAB3C, SEMA3G, SPDYE4, STOML1, SYNGR1, TENM3, TSNARE1, TSPAN4, VENTX, WNT9A, ZMIZ1, ZNF714 (PMID 30157460)

The compound results in decreased methylation of 3' UTR:
- ADCY1, AFAP1, ARHGAP45, ARHGEF15, BMPR1A, CHRNA2, DPCD, DSTYK, FBXL20, GNAO1, MKNK2, MYH11, NCS1, PAFAH2, PDE1C, RASD1, SAP130, SEZ6L, TNRC6B, TTBK1, VSIR (PMID 30157460)

The compound results in increased methylation of 5' UTR:
- C16orf89, COL16A1, GBGT1, KRTAP5-9, KSR1, RRBP1, ST18 (PMID 30157460)

The compound results in increased expression of mRNA:
- ALDH3A1, HMOX1 (PMID 38673911)
- CYP1A1, CYP1B1 (PMID 27196671)
- ABCB1 (PMID 17408918)

The compound affects the methylation of 3' UTR:
- BOK, PDCD1, REEP4, TSPAN9, UNC5B (PMID 30157460)

The compound results in increased activity of protein:
- CASP12, CASP3, CASP7, CASP8, CASP9 (PMID 18586875)

The compound affects the methylation of exon:
- ABLIM2, AKNA, COL2A1, LAMA3 (PMID 30157460)

The compound results in decreased methylation of 5' UTR:
- LRTM2 (PMID 30157460)

The compound affects the methylation of polyA tail:
- MIR551A (PMID 30157460)

The compound results in decreased expression of mRNA:
- TF (PMID 30157460)

Interactions in context:
- [retene co-treated with benzo(a)fluorene co-treated with benzo(b)fluorene co-treated with benzo(c)fluorene co-treated with triphenylene co-treated with the compound co-treated with 1,12-benzoperylene] results in increased expression of ALDH3A1 mRNA (PMID 38673911)
- Genistein inhibits the reaction [the compound results in increased activity of CASP3 protein] (PMID 19959636)
- Memantine inhibits the reaction [the compound results in increased activity of CASP3 protein] (PMID 19959636)
- Resveratrol inhibits the reaction [the compound results in increased activity of CASP3 protein] (PMID 19959636)
- Genistein inhibits the reaction [the compound results in increased activity of CASP7 protein] (PMID 19959636)
- Memantine inhibits the reaction [the compound results in increased activity of CASP7 protein] (PMID 19959636)
- Resveratrol inhibits the reaction [the compound results in increased activity of CASP7 protein] (PMID 19959636)
- Genistein inhibits the reaction [the compound results in increased activity of CASP9 protein] (PMID 19959636)
- Resveratrol inhibits the reaction [the compound results in increased activity of CASP9 protein] (PMID 19959636)
- [retene co-treated with benzo(a)fluorene co-treated with benzo(b)fluorene co-treated with benzo(c)fluorene co-treated with triphenylene co-treated with the compound co-treated with 1,12-benzoperylene] results in increased expression of CYP1A1 mRNA (PMID 38673911)
- [retene co-treated with benzo(a)fluorene co-treated with benzo(b)fluorene co-treated with benzo(c)fluorene co-treated with triphenylene co-treated with the compound co-treated with 1,12-benzoperylene] results in increased expression of CYP1B1 mRNA (PMID 38673911)
- [retene co-treated with benzo(a)fluorene co-treated with benzo(b)fluorene co-treated with benzo(c)fluorene co-treated with triphenylene co-treated with the compound co-treated with 1,12-benzoperylene] results in increased expression of HMOX1 mRNA (PMID 38673911)
- [retene co-treated with benzo(a)fluorene co-treated with benzo(b)fluorene co-treated with benzo(c)fluorene co-treated with triphenylene co-treated with the compound co-treated with 1,12-benzoperylene] results in increased expression of TJP2 mRNA (PMID 38673911)

Effects on cell and tissue processes:
- the compound results in decreased histone H3-K56 acetylation, in Liver, Cell Line (PMID 30157460)

Compound: benzo(e)pyrene (MeSH C026487)
